Oncogenic NOTCH1 control of MYC and PI3K: challenges and opportunities for anti-NOTCH1 therapy in T-ALL
Oncogenic NOTCH1 control of MYC and PI3K: challenges and opportunities for anti-NOTCH1 therapy in T-ALL. Teresa Palomero, et al. Clin Cancer Res. ;14(17):5314-5317. PMC2577004, F1

The two subunits of the mature NOTCH1 receptor are generated by cleavage by a furin protease in the trans-Golgi network soon after translation of NOTCH1 precursor protein. The extracellular subunit responsible for ligand-receptor interaction and the transmembrane subunit responsible for triggering transcription activation interact by their respective heterodimerization (HD) domains. Upon binding to its ligands –Delta-like 1, 3 and 4; Jagged 1 and 2– the transmembrane portion of NOTCH1 is sequentially cleaved by ADAM proteases and then by the γ-secretase complex. This final proteolytic cleavage liberates the active intracellular fragment of NOTCH1 (ICN1), which translocates to the nucleus and activates the expression of target genes by forming a ternary complex with the CSL DNA binding protein and the MAML1 transcriptional coactivator. Small molecule inhibitors of the γ-secretase block NOTCH1 activation by retaining the receptor at the membrane. NOTCH1 promotes cell growth by transcriptional upregulation of genes involved in anabolic pathways and also by transcriptional upregulation of MYC. In addition NOTCH1 induces the expression of HES1, a transcriptional repressor that promotes the upregulation of the PI3K-AKT signaling pathway by transcriptional downregulation of PTEN. Termination of NOTCH1 signaling is mediated by phosphorylated-coupled degradation of the activated receptor in the proteasome via FBXW7-SCF.

Candidate Homo sapiens genes, from OCR of the figure and alias matching: NOTCH1, MYC, MAX, HES1, PTEN, MAML1, MTOR, FBXW7
Candidate Mus musculus genes, from OCR of the figure and alias matching: Notch1, Myc, Max, Hes1, Pten, Maml1, Csl, Mtor, Fbxw7
